Organism: Homo sapiens
Source: CORUM
Cell line: HeLa cells
Purification: coimmunoprecipitation; western blot; flag tag
Reference: PMID 16809764

Subunits (4):
- HDAC8 (histone deacetylase 8): Histone deacetylase 8
- HSP90AA1 (heat shock protein 90 alpha family class A member 1): Heat shock protein HSP 90-alpha
- HSPA1A (heat shock protein family A (Hsp70) member 1A): Heat shock 70 kDa protein 1A
- SMG5 (SMG5 nonsense mediated mRNA decay factor): Nonsense-mediated mRNA decay factor SMG5

Complex: HDAC8-HSPA1A-HSP90AA1-SMG5 complex
The human ortholog of the yeast ever-shorter telomeres 1B, hEST1B, binds HDAC8. This interaction is regulated by protein kinase A-mediated HDAC8 phosphorylation and protects human EST1B from ubiquitin-mediated degradation. HDAC8 regulation of hEST1B protein stability modulates total telomerase enzymatic activity. STIP1 is an interacting partner of phosphorylated HDAC8. STIP1 is a also a bridging protein that links HSP70 and HSP90 and is required for some receptor-HSP90 heterocomplex assembly. Therefore, STIP1 may serve as an adaptor protein which recruits chaperone proteins, such as HSP70 and HSP90, to the HDAC8-EST1B complex. HSP70, but not HSP90, preferentially interacts with the phosphorylated HDAC8-hEST1B complex (PMID: 16809764).
Synonyms: EST1B-HDAC8-HSP70-HSP90 complex
Functions: heat shock protein binding; regulation of telomere maintenance via telomerase; histone deacetylase binding; molecular adaptor activity; negative regulation of ubiquitin-dependent endocytosis
